indole-3-acetate biosynthesis I

3 reactions in ModelSEED biochemistry, ordered through shared intermediates.

1. RXN-10139.c (rxn20881): Pyruvate + L-Tryptophan <=> L-Alanine + Indolepyruvate. EC 2.6.1.-, 2.6.1.99
2. indole-3-pyruvate monooxygenase (rxn28899): NADPH + O2 + H+ + Indolepyruvate => H2O + NADP + CO2 + Indoleacetate. EC 1.14.13.-, 1.14.13.168
3. unnamed reaction (rxn46162): Pyruvate + L-Tryptophan => L-Alanine. EC 2.6.1.99; dG'0 -25.8 +/- 1.9 kcal/mol (dGPredictor)

Classes: Auxin Biosynthesis; Plant Hormone Biosynthesis; Hormone Biosynthesis